Type: synthetic organic, approved drug

Targets:
- CYP19A1 [CYP19A1] (inhibitor, inhibition, selective; pKi 7.6; human; PMID 3386266)
- CYP19A1 [CYP19A1] (inhibitor, inhibition, selective; pIC50 7.4; human; PMID 3386266)

Ligand: exemestane